benzyloxycarbonyl-valyl-alanyl-aspartic acid
Mus musculus, Comparative Toxicogenomics Database, MeSH C517629

Interactions in context:
- benzyloxycarbonyl-valyl-alanyl-aspartic acid promotes the reaction [benzyloxycarbonylleucyl-leucyl-leucine aldehyde results in decreased expression of BCL2 protein] (PMID 20449726)
- benzyloxycarbonyl-valyl-alanyl-aspartic acid analog inhibits the reaction [Asbestos, Crocidolite results in increased cleavage of CASP1 protein] (PMID 18403674)
- benzyloxycarbonyl-valyl-alanyl-aspartic acid analog inhibits the reaction [Cadmium results in increased cleavage of CASP3 protein] (PMID 29111403)
- dihydrotanshinone I inhibits the reaction [[Lipopolysaccharides co-treated with benzyloxycarbonyl-valyl-alanyl-aspartic acid] results in decreased expression of CASP8 protein] (PMID 29496522)
- [Lipopolysaccharides co-treated with benzyloxycarbonyl-valyl-alanyl-aspartic acid] results in decreased expression of CASP8 protein (PMID 29496522)
- benzyloxycarbonyl-valyl-alanyl-aspartic acid analog inhibits the reaction [Asbestos, Crocidolite results in increased secretion of IL1B protein] (PMID 18403674)
- benzyloxycarbonyl-valyl-alanyl-aspartic acid analog inhibits the reaction [Silicon Dioxide results in increased secretion of IL1B protein] (PMID 18403674)
- benzyloxycarbonyl-valyl-alanyl-aspartic acid analog inhibits the reaction [Uric Acid results in increased secretion of IL1B protein] (PMID 18403674)
- dihydrotanshinone I inhibits the reaction [[Lipopolysaccharides co-treated with benzyloxycarbonyl-valyl-alanyl-aspartic acid] results in increased expression of and results in increased secretion of IL6 protein] (PMID 29496522)
- [Lipopolysaccharides co-treated with benzyloxycarbonyl-valyl-alanyl-aspartic acid] results in increased expression of and results in increased secretion of IL6 protein (PMID 29496522)
- dihydrotanshinone I inhibits the reaction [[Lipopolysaccharides co-treated with benzyloxycarbonyl-valyl-alanyl-aspartic acid] results in increased expression of MLKL protein modified form] (PMID 29496522)
- [Lipopolysaccharides co-treated with benzyloxycarbonyl-valyl-alanyl-aspartic acid] results in increased expression of MLKL protein modified form (PMID 29496522)
- dihydrotanshinone I inhibits the reaction [[Lipopolysaccharides co-treated with benzyloxycarbonyl-valyl-alanyl-aspartic acid] results in increased expression of NOS2 protein] (PMID 29496522)
- [Lipopolysaccharides co-treated with benzyloxycarbonyl-valyl-alanyl-aspartic acid] results in increased expression of NOS2 protein (PMID 29496522)
- benzyloxycarbonyl-valyl-alanyl-aspartic acid analog inhibits the reaction [Cadmium results in increased cleavage of PARP1 protein] (PMID 29111403)
- benzyloxycarbonyl-valyl-alanyl-aspartic acid inhibits the reaction [sodium arsenite results in increased cleavage of PARP1 protein] (PMID 11035063)
- dihydrotanshinone I inhibits the reaction [[Lipopolysaccharides co-treated with benzyloxycarbonyl-valyl-alanyl-aspartic acid] results in increased expression of PTGS2 protein] (PMID 29496522)
- [Lipopolysaccharides co-treated with benzyloxycarbonyl-valyl-alanyl-aspartic acid] results in increased expression of PTGS2 protein (PMID 29496522)
- dihydrotanshinone I inhibits the reaction [[Lipopolysaccharides co-treated with benzyloxycarbonyl-valyl-alanyl-aspartic acid] results in increased expression of RIPK1 protein modified form] (PMID 29496522)
- [Lipopolysaccharides co-treated with benzyloxycarbonyl-valyl-alanyl-aspartic acid] results in increased expression of RIPK1 protein modified form (PMID 29496522)
- RIPK1 protein results in increased susceptibility to benzyloxycarbonyl-valyl-alanyl-aspartic acid analog (PMID 21853090)
- dihydrotanshinone I inhibits the reaction [[Lipopolysaccharides co-treated with benzyloxycarbonyl-valyl-alanyl-aspartic acid] results in increased expression of RIPK3 protein modified form] (PMID 29496522)
- [Lipopolysaccharides co-treated with benzyloxycarbonyl-valyl-alanyl-aspartic acid] results in increased expression of RIPK3 protein modified form (PMID 29496522)
- benzyloxycarbonyl-valyl-alanyl-aspartic acid analog inhibits the reaction [CD 437 results in increased cleavage of SP1 protein] (PMID 9343396)
- dihydrotanshinone I inhibits the reaction [[Lipopolysaccharides co-treated with benzyloxycarbonyl-valyl-alanyl-aspartic acid] results in increased expression of and results in increased secretion of TNF protein] (PMID 29496522)
- [Lipopolysaccharides co-treated with benzyloxycarbonyl-valyl-alanyl-aspartic acid] results in increased expression of and results in increased secretion of TNF protein (PMID 29496522)

Effects on cell and tissue processes:
- benzyloxycarbonyl-valyl-alanyl-aspartic acid analog inhibits the reaction [Cadmium results in increased apoptotic DNA fragmentation], in RAW 264.7 Cells (PMID 29111403)
- benzyloxycarbonyl-valyl-alanyl-aspartic acid analog inhibits the reaction [Cadmium results in increased apoptotic process], in RAW 264.7 Cells (PMID 29111403)
- benzyloxycarbonyl-valyl-alanyl-aspartic acid analog inhibits the reaction [Cisplatin results in increased apoptotic process], in NIH 3T3 Cells (PMID 28975372)
- benzyloxycarbonyl-valyl-alanyl-aspartic acid analog inhibits the reaction [TNF protein promotes the reaction [Cisplatin results in increased apoptotic process]], in Kidney Tubules, Proximal, Cells, Cultured (PMID 23103562)
- ATG5 mutant form promotes the reaction [benzyloxycarbonyl-valyl-alanyl-aspartic acid results in increased cell death], in Fibroblasts, Cell Line, Tumor (PMID 18253089)
- ATG7 mutant form promotes the reaction [benzyloxycarbonyl-valyl-alanyl-aspartic acid results in increased cell death], in Fibroblasts, Cell Line, Tumor (PMID 18253089)
- BECN1 mutant form promotes the reaction [benzyloxycarbonyl-valyl-alanyl-aspartic acid results in increased cell death], in Fibroblasts, Cell Line, Tumor (PMID 18253089)
- benzyloxycarbonyl-valyl-alanyl-aspartic acid analog inhibits the reaction [Rotenone promotes the reaction [Wortmannin results in increased cell death]], in Retinal Pigment Epithelium, Cell Line, Transformed (PMID 26847702)
- benzyloxycarbonyl-valyl-alanyl-aspartic acid results in increased cell death, in Fibroblasts, Cell Line, Tumor (PMID 18253089)
- Chloroquine promotes the reaction [benzyloxycarbonyl-valyl-alanyl-aspartic acid results in increased cell death], in Fibroblasts, Cell Line, Tumor (PMID 18253089)
- Sirolimus inhibits the reaction [benzyloxycarbonyl-valyl-alanyl-aspartic acid results in increased cell death], in Fibroblasts, Cell Line, Tumor (PMID 18253089)
- benzyloxycarbonyl-valyl-alanyl-aspartic acid analog promotes the reaction [Cadmium results in decreased cell population proliferation], in RAW 264.7 Cells (PMID 29111403)
- benzyloxycarbonyl-valyl-alanyl-aspartic acid affects the reaction [[SQSTM1 protein affects the susceptibility to Methylmercury Compounds] which affects cellular metabolic process], in Embryo, Mammalian, Fibroblasts, Cells, Cultured (PMID 34678407)
- [Lipopolysaccharides co-treated with benzyloxycarbonyl-valyl-alanyl-aspartic acid] results in increased positive regulation of necroptotic process, in RAW 264.7 Cells (PMID 29496522)
- necrostatin-1 inhibits the reaction [[Lipopolysaccharides co-treated with benzyloxycarbonyl-valyl-alanyl-aspartic acid] results in increased positive regulation of necroptotic process], in RAW 264.7 Cells (PMID 29496522)
- necrostatin-1 inhibits the reaction [[TNF protein co-treated with BV6 peptide co-treated with benzyloxycarbonyl-valyl-alanyl-aspartic acid] results in increased positive regulation of necroptotic process], in HT29 Cells (PMID 29496522)
- [TNF protein co-treated with BV6 peptide co-treated with benzyloxycarbonyl-valyl-alanyl-aspartic acid] results in increased positive regulation of necroptotic process, in HT29 Cells (PMID 29496522)
